Possible Homo sapiens genes, matched automatically to the figure's text: IRS1, PTEN, PDK1, DEPTOR, TSC1, RHEB, EIF4E, RPS6
Possible Mus musculus genes, matched automatically to the figure's text: ras, Pten, Pdk1, Mlst8, Mtor, Rictor, Deptor, Tsc1, Rheb, Eif4e, Rps6

Caption: Schematic overview of the activation and regulation of the PI3K/Akt/mTOR signaling pathway. Activation of PI3K is stimulated by binding of an extracellular ligand (e.g., hormones, growth factors, and cytokines) to a cell surface receptor such as the receptor tyrosine kinase (RTK) in the plasma membrane. Activated RTK recruits adaptor proteins, which bind to the regulatory p85 subunit of PI3K and subsequently activate the catalytic subunits for full PI3K activation. PI3K is also activated by G protein-coupled receptors (GPCR) or small GTPase Ras, which bind PI3K directly. Activated PI3K catalyzes the phosphorylation of phosphatidylinositol-4,5-phosphate (PIP2) to generate phosphatidylinositol-3,4,5-phosphate (PIP3). PIP3 recruits phosphoinositide-dependent kinase 1 (PDK1) and Akt to the plasma membrane inducing Akt phosphorylation by PDK1 at T308. Akt activation is completed by phosphorylation at S473 by mTOR complex 2 (mTORC2). The mTOR complex includes two distinct protein complexes, mTORC1 and mTORC2. mTORC1 comprises of mTOR, proline-rich Akt substrate 40 kDa (PRAS40), regulatory-associated protein of mTOR (Raptor), mammalian lethal with Sec13 protein 8 (mLST8, also known as GβL), and DEP-domain-containing mTOR-interacting protein (Deptor) []. mTORC2 comprises of mTOR, mLST8, Deptor, protein observed with Rictor-1 (Protor), rapamycin-insensitive companion of mTOR (Rictor), and mammalian stress-activated protein kinase interacting protein (mSin1) []. Akt indirectly activates mTORC1 by phosphorylation and inhibition of tuberous sclerosis complex 2 (TSC2) at S939 and T1462, releasing the inhibitory effects of this complex on Ras-related GTPase Rheb, an activator of mTORC1. Akt also directly controls activation of mTORC1 in a TSC2-independent manner via phosphorylation of PRAS40 at T246. The extracellular signal-regulated kinase (ERK)/90 kDa ribosomal S6 kinase (RSK) and liver kinase B1/AMP-activated protein kinase (LKB1/AMPK) signaling pathways impinge on several nodes of the PI3K/Akt/mTOR pathway and can modulate mTORC1 activity. Both ERK and RSK modulate mTORC1 activity by phosphorylation of TSC2 at S664 and S540 (ERK) and S1798 (RSK). ERK1/2 can also control mTORC1 activation by phosphorylation of Raptor at S8, S696, and S863. Master metabolic regulator AMPK inhibits mTORC1 activity in two different pathways, the first by phosphorylation of TSC2 at T1271 and S1387 and the second by phosphorylation of Raptor at S722 and S792. Activated mTORC1 promotes cap-dependent mRNA translation via phosphorylation of eukaryotic translation initiation factor 4E (eIF4E)-binding protein 1 (4E-BP1) at T37 and T46, which is a priming event required for subsequent phosphorylation of several carboxy-terminal serum-sensitive sites to release 4E-BP1 from eIF4E. Ribosomal protein S6 kinase beta-1 (S6K1) is a downstream target of mTORC1, activated by phosphorylation at T389 by mTORC1 as well as T229 phosphorylation mediated by PDK1. S6K1 in turn activates ribosomal protein S6 (rpS6), which is dispensable for cell growth and protein synthesis. RSK can also directly activate rpS6 via phosphorylation at S235 and S236. The black arrows represent positive regulation (activation), whereas the red blunt-ended lines indicate negative regulation (inhibition). IRS-1 = insulin receptor substrate 1, PTEN = phosphatase and tensin homolog, GDP = guanosine diphosphate, GTP = guanosine triphosphate, JAK = Janus kinase, STAT = signal transducer and activator of transcription. Created with BioRender.com.
Paper: Targeting PI3K/Akt/mTOR in AML: Rationale and Clinical Evidence. Salihanur Darici, et al. J Clin Med. 2020 Sep;9(9):2934. PMC7563273, F1
Pathway figure: The activation and regulation of the PI3K/Akt/mTOR signaling pathway
